Relations of Homo sapiens PKD2L1 in PhosphoSitePlus, through Pathway Commons

PKD2L1 has its phosphorylation controlled by PRKACA [PMID 29230552].